SynGO synapse annotation of Clstn2
GO-CAM causal activity model. Organism: Mus musculus.
Rationale: Fig.4: "At the electron-microscopic level, immunoreactivity for both calsyntenin-2 and -3 was most prominent in the postsynaptic specializations of asymmetric (Type I) synapses with both axodendritic and axospinous localization (Figs. 4E-4G and 5E-5H). Sections through the proximal dendrites revealed also strong immunolabeling of some internal membraneous organelles (Fig. 4G). In sections through the neuronal somas, calsyntenin-2 and -3 immunoreactivity was also found on the membranes of the endoplasmic reticulum and the Golgi apparatus. Occasionally, patchy staining of the somal and dendritic plasmamembrane was found (not shown)." - Based on the known transmembrane topology of the protein, the "integral component of ... membrane" term was chosen.. Experimental description: - "Immunolocalization of calsyntenin-2. Calsyntenin-2 was visualized in somatosensory (A) and cerebellar cortex (C) of adult mouse brain using preembedding..."

Annotated activities:
1. activity of Clstn2 [electron microscopy, immunodetection assay: PMID 12498782]
   occurs in: postsynaptic density membrane (part of glutamatergic synapse (part of neocortex)) [PMID 12498782]

2. activity of Clstn2 [electron microscopy, immunodetection assay: PMID 12498782]
   occurs in: postsynaptic density membrane (part of glutamatergic synapse (part of cerebellum)) [PMID 12498782]

3. activity of Clstn2 [electron microscopy, immunodetection assay: PMID 12498782]
   occurs in: postsynaptic density membrane (part of glutamatergic synapse (part of hippocampal formation)) [PMID 12498782]

Gene products: Clstn2